Zbtb7b (MGI:MGI:102755)
GO-CAM causal activity model. Organism: Mus musculus.

Annotated activities:
- Zbtb7b has DNA binding; input Cp [PMID 7937772]
- Zbtb7b has DNA-binding transcription factor activity [PMID 8702912]
- Zbtb7b has cis-regulatory region sequence-specific DNA binding; input Col1a1 [PMID 8702912]
- Zbtb7b has cis-regulatory region sequence-specific DNA binding; input Col1a2 [PMID 8702912]
- Zbtb7b has identical protein binding [PMID 8702912]
- Zbtb7b acts causally upstream of or within regulation of gene expression [PMID 23034280]
- Zbtb7b acts causally upstream of or within positive regulation of transcription by RNA polymerase II [PMID 8702912]
- Zbtb7b acts causally upstream of or within negative regulation of T-helper 17 cell differentiation [PMID 23034280]
- Zbtb7b acts causally upstream of or within regulation of CD8-positive, alpha-beta T cell differentiation [PMID 18776904]
- Zbtb7b acts causally upstream of or within positive regulation of gene expression (input Gata3) [PMID 21357543]
- Zbtb7b acts causally upstream of or within positive regulation of transcription by RNA polymerase II (input Col1a1) [PMID 7937772]
- Zbtb7b acts causally upstream of or within negative regulation of gene expression [PMID 23034280]
- Zbtb7b acts causally upstream of or within regulation of CD4-positive, alpha-beta T cell differentiation [PMID 18776904]